GAL (galanin prepropeptide)
Signalling relations curated in SPIKE. Organism: Homo sapiens.

- Upstream: BTF3 inhibits (-) GAL by transcription regulation [Wynick 1998, PMID 9770544]
- Upstream: ESR1 regulates (effect not stated) GAL by transcription regulation [Howard 1997, PMID 9348190]
- Interacts with: PKNOX1 [PMID 19646442]